Plant Extracts (part 18 of 21)
Homo sapiens, Comparative Toxicogenomics Database, MeSH D010936

- [Plant Extracts co-treated with Resveratrol] results in increased expression of TNFRSF10B mRNA (PMID 23557933)
- [Plant Extracts co-treated with trichostatin A] results in increased expression of TNFRSF10B protein (PMID 18709356)
- Plant Extracts inhibits the reaction [Oxygen deficiency results in increased expression of TNFRSF10B mRNA] (PMID 23452621)
- Plant Extracts promotes the reaction [Oxygen deficiency results in increased expression of TNFRSF10B mRNA] (PMID 23452621)
- Plant Extracts inhibits the reaction [Oxygen deficiency results in increased expression of TNFRSF1A mRNA] (PMID 23452621)
- Plant Extracts inhibits the reaction [Oxygen deficiency results in increased expression of TNFSF10 mRNA] (PMID 23452621)
- Plant Extracts inhibits the reaction [TNFSF10 protein results in increased abundance of Reactive Nitrogen Species] (PMID 20971099)
- Plant Extracts inhibits the reaction [TNFSF10 protein results in increased abundance of Reactive Oxygen Species] (PMID 20971099)
- Plant Extracts inhibits the reaction [TNFSF10 protein results in increased expression of TP53 protein] (PMID 20971099)
- Plant Extracts inhibits the reaction [Oxygen deficiency results in increased expression of TNFSF14 mRNA] (PMID 23452621)
- [Plant Extracts co-treated with Resveratrol] results in decreased expression of TNK1 mRNA (PMID 23557933)
- [Plant Extracts co-treated with Resveratrol] results in increased expression of TNKS mRNA (PMID 23557933)
- [Plant Extracts co-treated with Resveratrol] results in decreased expression of TNKS1BP1 mRNA (PMID 23557933)
- [Plant Extracts co-treated with Resveratrol] results in increased expression of TNKS2 mRNA (PMID 23557933)
- [Plant Extracts co-treated with Resveratrol] results in decreased expression of TNNC1 mRNA (PMID 23557933)
- [Plant Extracts co-treated with Resveratrol] results in decreased expression of TNNC2 mRNA (PMID 23557933)
- [Plant Extracts co-treated with Resveratrol] results in decreased expression of TNNI1 mRNA (PMID 23557933)
- [Plant Extracts co-treated with Resveratrol] results in decreased expression of TNRC18 mRNA (PMID 23557933)
- [Plant Extracts co-treated with Resveratrol] results in decreased expression of TNS2 mRNA (PMID 23557933)
- [Plant Extracts co-treated with Resveratrol] results in decreased expression of TNXB mRNA (PMID 23557933)
- [Plant Extracts co-treated with Resveratrol] results in decreased expression of TOB2P1 mRNA (PMID 23557933)
- [Plant Extracts co-treated with Resveratrol] results in increased expression of TOMM70 mRNA (PMID 23557933)
- [Plant Extracts co-treated with Resveratrol] results in increased expression of TOP1 mRNA (PMID 23557933)
- Plant Extracts affects the reaction [Lipopolysaccharides affects the expression of TOP2A mRNA] (PMID 28070326)
- [Plant Extracts co-treated with Resveratrol] results in increased expression of TOP2B mRNA (PMID 23557933)
- [Plant Extracts co-treated with Resveratrol] results in increased expression of TOPORS mRNA (PMID 23557933)
- [Plant Extracts co-treated with Resveratrol] results in increased expression of TOR1A mRNA (PMID 23557933)
- [Plant Extracts co-treated with Resveratrol] results in increased expression of TOR1AIP2 mRNA (PMID 23557933)
- [Plant Extracts co-treated with Resveratrol] results in increased expression of TOR1B mRNA (PMID 23557933)
- [Plant Extracts co-treated with Resveratrol] results in decreased expression of TOX2 mRNA (PMID 23557933)
- [Plant Extracts co-treated with Resveratrol] results in increased expression of TP53BP2 mRNA (PMID 23557933)
- [Plant Extracts co-treated with Resveratrol] results in decreased expression of TP53I11 mRNA (PMID 23557933)
- [Plant Extracts co-treated with Resveratrol] results in decreased expression of TP53TG5 mRNA (PMID 23557933)
- [Plant Extracts co-treated with Resveratrol] results in decreased expression of TP73 mRNA (PMID 23557933)
- [Plant Extracts co-treated with Resveratrol] results in increased expression of TPMT mRNA (PMID 23557933)
- [Plant Extracts co-treated with Resveratrol] results in decreased expression of TPPP mRNA (PMID 23557933)
- [Plant Extracts co-treated with Resveratrol] results in decreased expression of TPPP2 mRNA (PMID 23557933)
- [Plant Extracts co-treated with Resveratrol] results in increased expression of TPRG1L mRNA (PMID 23557933)
- [Plant Extracts co-treated with Resveratrol] results in increased expression of TPRKB mRNA (PMID 23557933)
- [Plant Extracts co-treated with Resveratrol] results in decreased expression of TPRN mRNA (PMID 23557933)
- [Plant Extracts co-treated with Resveratrol] results in decreased expression of TPRXL mRNA (PMID 23557933)
- [Plant Extracts co-treated with Resveratrol] results in decreased expression of TPSAB1 mRNA (PMID 23557933)
- [Plant Extracts co-treated with Resveratrol] results in decreased expression of TPSG1 mRNA (PMID 23557933)
- [Plant Extracts co-treated with Resveratrol] results in increased expression of TRADD mRNA (PMID 23557933)
- [Plant Extracts co-treated with trichostatin A] results in increased expression of TRADD protein (PMID 18709356)
- [Plant Extracts co-treated with Resveratrol] results in increased expression of TRAF3 mRNA (PMID 23557933)
- [Plant Extracts co-treated with Resveratrol] results in decreased expression of TRAM1L1 mRNA (PMID 23557933)
- [Plant Extracts co-treated with Resveratrol] results in increased expression of TRAM1L1 mRNA (PMID 23557933)
- [Plant Extracts co-treated with Resveratrol] results in increased expression of TRAP1 mRNA (PMID 23557933)
- [Plant Extracts co-treated with Resveratrol] results in decreased expression of TRAPPC1 mRNA (PMID 23557933)
- [Plant Extracts co-treated with Resveratrol] results in increased expression of TRAPPC13 mRNA (PMID 23557933)
- [Plant Extracts co-treated with Resveratrol] results in increased expression of TRAPPC3 mRNA (PMID 23557933)
- [Plant Extracts co-treated with Resveratrol] results in increased expression of TRAPPC4 mRNA (PMID 23557933)
- [Plant Extracts co-treated with Resveratrol] results in increased expression of TRAPPC6B mRNA (PMID 23557933)
- [Plant Extracts co-treated with Resveratrol] results in increased expression of TRAPPC8 mRNA (PMID 23557933)
- [Plant Extracts co-treated with Resveratrol] results in decreased expression of TRDN mRNA (PMID 23557933)
- [Plant Extracts co-treated with Resveratrol] results in decreased expression of TREX2 mRNA (PMID 23557933)
- [Plant Extracts co-treated with Resveratrol] results in decreased expression of TRH mRNA (PMID 23557933)
- [Plant Extracts co-treated with Resveratrol] results in increased expression of TRIM13 mRNA (PMID 23557933)
- [Plant Extracts co-treated with Resveratrol] results in increased expression of TRIM14 mRNA (PMID 23557933)
- [Plant Extracts co-treated with Resveratrol] results in decreased expression of TRIM15 mRNA (PMID 23557933)
- [Plant Extracts co-treated with Resveratrol] results in decreased expression of TRIM17 mRNA (PMID 23557933)
- Plant Extracts affects the reaction [Lipopolysaccharides affects the expression of TRIM22 mRNA] (PMID 28070326)
- [Plant Extracts co-treated with Resveratrol] results in increased expression of TRIM27 mRNA (PMID 23557933)
- [Plant Extracts co-treated with Resveratrol] results in decreased expression of TRIM31 mRNA (PMID 23557933)
- [Plant Extracts co-treated with Resveratrol] results in increased expression of TRIM33 mRNA (PMID 23557933)
- [Plant Extracts co-treated with Resveratrol] results in increased expression of TRIM38 mRNA (PMID 23557933)
- [Plant Extracts co-treated with Resveratrol] results in decreased expression of TRIM45 mRNA (PMID 23557933)
- [Plant Extracts co-treated with Resveratrol] results in decreased expression of TRIM47 mRNA (PMID 23557933)
- [Plant Extracts co-treated with Resveratrol] results in increased expression of TRIM5 mRNA (PMID 23557933)
- [Plant Extracts co-treated with Resveratrol] results in decreased expression of TRIM60 mRNA (PMID 23557933)
- [Plant Extracts co-treated with Resveratrol] results in decreased expression of TRIM62 mRNA (PMID 23557933)
- [Plant Extracts co-treated with Resveratrol] results in decreased expression of TRIM67 mRNA (PMID 23557933)
- [Plant Extracts co-treated with Resveratrol] results in decreased expression of TRIM71 mRNA (PMID 23557933)
- [Plant Extracts co-treated with Resveratrol] results in decreased expression of TRIM72 mRNA (PMID 23557933)
- [Plant Extracts co-treated with Resveratrol] results in decreased expression of TRIM9 mRNA (PMID 23557933)
- [Plant Extracts co-treated with Resveratrol] results in decreased expression of TRIP11 mRNA (PMID 23557933)
- [Plant Extracts co-treated with Resveratrol] results in increased expression of TRIP11 mRNA (PMID 23557933)
- [Plant Extracts co-treated with Resveratrol] results in increased expression of TRIP12 mRNA (PMID 23557933)
- [Plant Extracts co-treated with Resveratrol] results in increased expression of TRIT1 mRNA (PMID 23557933)
- [Plant Extracts co-treated with Resveratrol] results in increased expression of TRMT1 mRNA (PMID 23557933)
- [Plant Extracts co-treated with Resveratrol] results in increased expression of TRMT10A mRNA (PMID 23557933)
- [Plant Extracts co-treated with Resveratrol] results in increased expression of TRMT10B mRNA (PMID 23557933)
- [Plant Extracts co-treated with Resveratrol] results in increased expression of TRMT11 mRNA (PMID 23557933)
- [Plant Extracts co-treated with Resveratrol] results in increased expression of TRMT6 mRNA (PMID 23557933)
- [Plant Extracts co-treated with Resveratrol] results in increased expression of TRMT61B mRNA (PMID 23557933)
- [Plant Extracts co-treated with Resveratrol] results in decreased expression of TRNP1 mRNA (PMID 23557933)
- [Plant Extracts co-treated with Resveratrol] results in increased expression of TRNT1 mRNA (PMID 23557933)
- [Plant Extracts co-treated with Resveratrol] results in decreased expression of TRPM1 mRNA (PMID 23557933)
- [Plant Extracts co-treated with Resveratrol] results in decreased expression of TRPM4 mRNA (PMID 23557933)
- TRPV1 protein polymorphism affects the susceptibility to Plant Extracts (PMID 19056576)
- [Plant Extracts co-treated with Resveratrol] results in decreased expression of TRPV5 mRNA (PMID 23557933)
- [Plant Extracts co-treated with Resveratrol] results in decreased expression of TRPV6 mRNA (PMID 23557933)
- [Plant Extracts co-treated with Resveratrol] results in decreased expression of TSC22D4 mRNA (PMID 23557933)
- [Plant Extracts co-treated with Resveratrol] results in increased expression of TSN mRNA (PMID 23557933)
- [Plant Extracts co-treated with Resveratrol] results in increased expression of TSPAN3 mRNA (PMID 23557933)
- [Plant Extracts co-treated with Resveratrol] results in decreased expression of TSPO2 mRNA (PMID 23557933)
- [Plant Extracts co-treated with Resveratrol] results in increased expression of TSPYL2 mRNA (PMID 23557933)
- [Plant Extracts co-treated with Resveratrol] results in increased expression of TSR1 mRNA (PMID 23557933)
- [Plant Extracts co-treated with Resveratrol] results in increased expression of TSR2 mRNA (PMID 23557933)
- [Plant Extracts co-treated with Resveratrol] results in increased expression of TSTD2 mRNA (PMID 23557933)
- [Plant Extracts co-treated with Resveratrol] results in increased expression of TTC19 mRNA (PMID 23557933)
- [Plant Extracts co-treated with Resveratrol] results in increased expression of TTC3 mRNA (PMID 23557933)
- [Plant Extracts co-treated with Resveratrol] results in increased expression of TTC35 mRNA (PMID 23557933)
- [Plant Extracts co-treated with Resveratrol] results in increased expression of TTC5 mRNA (PMID 23557933)
- [Plant Extracts co-treated with Resveratrol] results in increased expression of TTF1 mRNA (PMID 23557933)
- [Plant Extracts co-treated with Resveratrol] results in decreased expression of TTLL10 mRNA (PMID 23557933)
- [Plant Extracts co-treated with Resveratrol] results in increased expression of TTPAL mRNA (PMID 23557933)
- [Plant Extracts co-treated with Resveratrol] results in decreased expression of TTR mRNA (PMID 23557933)
- [Plant Extracts co-treated with Resveratrol] results in decreased expression of TTTY13 mRNA (PMID 23557933)
- [Plant Extracts co-treated with Resveratrol] results in decreased expression of TTTY14 mRNA (PMID 23557933)
- [Plant Extracts co-treated with Resveratrol] results in increased expression of TTTY14 mRNA (PMID 23557933)
- [Plant Extracts co-treated with Resveratrol] results in decreased expression of TUBB4A mRNA (PMID 23557933)
- [Plant Extracts co-treated with Resveratrol] results in decreased expression of TUBB7P mRNA (PMID 23557933)
- [Plant Extracts co-treated with Resveratrol] results in increased expression of TUBGCP2 mRNA (PMID 23557933)
- [Plant Extracts co-treated with Resveratrol] results in increased expression of TUBGCP3 mRNA (PMID 23557933)
- [Plant Extracts co-treated with Resveratrol] results in increased expression of TUBGCP4 mRNA (PMID 23557933)
- [Plant Extracts co-treated with Resveratrol] results in increased expression of TUFM mRNA (PMID 23557933)
- [Plant Extracts co-treated with Resveratrol] results in increased expression of TUT7 mRNA (PMID 23557933)
- [Plant Extracts co-treated with Resveratrol] results in increased expression of TVP23C mRNA (PMID 23557933)
- [Plant Extracts co-treated with Resveratrol] results in increased expression of TWNK mRNA (PMID 23557933)
- [Plant Extracts co-treated with Resveratrol] results in increased expression of TXLNA mRNA (PMID 23557933)
- [Plant Extracts co-treated with Resveratrol] results in decreased expression of TXNDC11 mRNA (PMID 23557933)
- [Plant Extracts co-treated with Resveratrol] results in increased expression of TXNDC12 mRNA (PMID 23557933)
- [Plant Extracts co-treated with beauvericin co-treated with enniatins] results in increased expression of TXNIP mRNA (PMID 34015425)
- [Plant Extracts co-treated with beauvericin] results in increased expression of TXNIP mRNA (PMID 34015425)
- [Plant Extracts co-treated with enniatins] results in increased expression of TXNIP mRNA (PMID 31904472)
- [Plant Extracts co-treated with ochratoxin A co-treated with Zearalenone] results in increased expression of TXNIP mRNA (PMID 34015425)
- [Plant Extracts co-treated with ochratoxin A] results in increased expression of TXNIP mRNA (PMID 34015425)
- [Plant Extracts co-treated with Zearalenone] results in increased expression of TXNIP mRNA (PMID 34015425)
- [Plant Extracts co-treated with manganese(III)-tetrakis(4-benzoic acid)porphyrin] results in increased expression of TXNRD1 mRNA (PMID 30243747)
- [Plant Extracts co-treated with Resveratrol] results in increased expression of TXNRD1 mRNA (PMID 23557933)
- Plant Extracts affects the reaction [Lipopolysaccharides affects the expression of TYMS mRNA] (PMID 28070326)
- [Plant Extracts co-treated with Resveratrol] results in decreased expression of TYMS mRNA (PMID 23557933)
- [Plant Extracts co-treated with Resveratrol] results in decreased expression of TYR mRNA (PMID 23557933)
- [Plant Extracts co-treated with Resveratrol] results in increased expression of TYW2 mRNA (PMID 23557933)
- [Plant Extracts co-treated with Resveratrol] results in increased expression of TYW3 mRNA (PMID 23557933)
- [Plant Extracts co-treated with Resveratrol] results in decreased expression of U2AF2 mRNA (PMID 23557933)
- [Plant Extracts co-treated with Resveratrol] results in increased expression of U2AF2 mRNA (PMID 23557933)
- [Plant Extracts co-treated with Resveratrol] results in increased expression of UBA3 mRNA (PMID 23557933)
- [Plant Extracts co-treated with Resveratrol] results in increased expression of UBA5 mRNA (PMID 23557933)
- [Plant Extracts co-treated with Resveratrol] results in increased expression of UBAC1 mRNA (PMID 23557933)
- [Plant Extracts co-treated with Resveratrol] results in decreased expression of UBALD1 mRNA (PMID 23557933)
- [Plant Extracts co-treated with Resveratrol] results in increased expression of UBE2B mRNA (PMID 23557933)
- [Plant Extracts co-treated with Resveratrol] results in increased expression of UBE3A mRNA (PMID 23557933)
- [Plant Extracts co-treated with Resveratrol] results in increased expression of UBL4A mRNA (PMID 23557933)
- [Plant Extracts co-treated with Resveratrol] results in decreased expression of UBL4B mRNA (PMID 23557933)
- [Plant Extracts co-treated with Resveratrol] results in decreased expression of UBLCP1 mRNA (PMID 23557933)
- [Plant Extracts co-treated with Resveratrol] results in decreased expression of UBQLN4 mRNA (PMID 23557933)
- [Plant Extracts co-treated with Resveratrol] results in increased expression of UBR1 mRNA (PMID 23557933)
- [Plant Extracts co-treated with Resveratrol] results in increased expression of UBR2 mRNA (PMID 23557933)
- [Plant Extracts co-treated with Resveratrol] results in increased expression of UBXN2B mRNA (PMID 23557933)
- [Plant Extracts co-treated with Resveratrol] results in decreased expression of UBXN4 mRNA (PMID 23557933)
- [Plant Extracts co-treated with Resveratrol] results in decreased expression of UCMA mRNA (PMID 23557933)
- [Plant Extracts co-treated with Resveratrol] results in decreased expression of UCN mRNA (PMID 23557933)
- [Plant Extracts co-treated with Resveratrol] results in decreased expression of UCN2 mRNA (PMID 23557933)
- [Plant Extracts co-treated with beauvericin co-treated with enniatins] results in increased expression of UCP2 mRNA (PMID 34015425)
- [Plant Extracts co-treated with beauvericin] results in increased expression of UCP2 mRNA (PMID 34015425)
- [Plant Extracts co-treated with ochratoxin A co-treated with Zearalenone co-treated with beauvericin] results in decreased expression of UCP2 mRNA (PMID 34015425)
- [Plant Extracts co-treated with ochratoxin A co-treated with Zearalenone] results in increased expression of UCP2 mRNA (PMID 34015425)
- [Plant Extracts co-treated with ochratoxin A] results in increased expression of UCP2 mRNA (PMID 34015425)
- [Plant Extracts co-treated with Zearalenone] results in increased expression of UCP2 mRNA (PMID 34015425)
- UCP2 protein polymorphism affects the susceptibility to Plant Extracts (PMID 19056576)
- [Plant Extracts co-treated with Resveratrol] results in increased expression of UFL1 mRNA (PMID 23557933)
- [Plant Extracts co-treated with Resveratrol] results in increased expression of UFM1 mRNA (PMID 23557933)
- [Plant Extracts co-treated with Resveratrol] results in increased expression of UGGT1 mRNA (PMID 23557933)
- [Plant Extracts co-treated with Resveratrol] results in increased expression of UGGT2 mRNA (PMID 23557933)
- [Plant Extracts co-treated with Resveratrol] results in increased expression of UGP2 mRNA (PMID 23557933)
- [Plant Extracts co-treated with Resveratrol] results in increased expression of UHMK1 mRNA (PMID 23557933)
- [Plant Extracts co-treated with Resveratrol] results in increased expression of UHRF2 mRNA (PMID 23557933)
- [Plant Extracts co-treated with Resveratrol] results in decreased expression of ULBP1 mRNA (PMID 23557933)
- [Plant Extracts co-treated with Resveratrol] results in decreased expression of ULK1 mRNA (PMID 23557933)
- [Plant Extracts co-treated with Resveratrol] results in increased expression of UMPS mRNA (PMID 23557933)
- [Plant Extracts co-treated with Resveratrol] results in decreased expression of UNC13C mRNA (PMID 23557933)
- [Plant Extracts co-treated with Resveratrol] results in increased expression of UNC50 mRNA (PMID 23557933)
- [Plant Extracts co-treated with Resveratrol] results in decreased expression of UNC5A mRNA (PMID 23557933)
- [Plant Extracts co-treated with Resveratrol] results in decreased expression of UNC5D mRNA (PMID 23557933)
- [Plant Extracts co-treated with Resveratrol] results in increased expression of UPF2 mRNA (PMID 23557933)
- [Plant Extracts co-treated with Resveratrol] results in increased expression of UPF3B mRNA (PMID 23557933)
- [Plant Extracts co-treated with Resveratrol] results in decreased expression of UPK1A mRNA (PMID 23557933)
- [Plant Extracts co-treated with Resveratrol] results in decreased expression of UPK2 mRNA (PMID 23557933)
- [Plant Extracts co-treated with Resveratrol] results in increased expression of UPP1 mRNA (PMID 23557933)
- [Plant Extracts co-treated with Resveratrol] results in increased expression of UPRT mRNA (PMID 23557933)
- [Plant Extracts co-treated with Resveratrol] results in increased expression of UQCC1 mRNA (PMID 23557933)
- [Plant Extracts co-treated with Resveratrol] results in increased expression of UQCRC2 mRNA (PMID 23557933)
- [Plant Extracts co-treated with Resveratrol] results in decreased expression of UQCRH mRNA (PMID 23557933)
- [Plant Extracts co-treated with Resveratrol] results in increased expression of UQCRH mRNA (PMID 23557933)
- [Plant Extracts co-treated with Resveratrol] results in increased expression of UROD mRNA (PMID 23557933)
- [Plant Extracts co-treated with Resveratrol] results in decreased expression of USB1 mRNA (PMID 23557933)
- [Plant Extracts co-treated with Resveratrol] results in increased expression of USF1 mRNA (PMID 23557933)
- [Plant Extracts co-treated with Resveratrol] results in decreased expression of USF2 mRNA (PMID 23557933)
- [Plant Extracts co-treated with Resveratrol] results in decreased expression of USH1G mRNA (PMID 23557933)
- [Plant Extracts co-treated with Resveratrol] results in increased expression of USP16 mRNA (PMID 23557933)
- [Plant Extracts co-treated with Resveratrol] results in decreased expression of USP21 mRNA (PMID 23557933)
- [Plant Extracts co-treated with Resveratrol] results in increased expression of USP21 mRNA (PMID 23557933)
- [Plant Extracts co-treated with Resveratrol] results in increased expression of USP24 mRNA (PMID 23557933)
- [Plant Extracts co-treated with Resveratrol] results in increased expression of USP32 mRNA (PMID 23557933)
- [Plant Extracts co-treated with Resveratrol] results in increased expression of USP33 mRNA (PMID 23557933)
- [Plant Extracts co-treated with Resveratrol] results in increased expression of USP37 mRNA (PMID 23557933)
- [Plant Extracts co-treated with Resveratrol] results in increased expression of USP39 mRNA (PMID 23557933)
- [Plant Extracts co-treated with Resveratrol] results in increased expression of USP4 mRNA (PMID 23557933)
- [Plant Extracts co-treated with Resveratrol] results in increased expression of USP47 mRNA (PMID 23557933)
- [Plant Extracts co-treated with Resveratrol] results in increased expression of USP48 mRNA (PMID 23557933)
- [Plant Extracts co-treated with Resveratrol] results in increased expression of USP6 mRNA (PMID 23557933)
- [Plant Extracts co-treated with Resveratrol] results in decreased expression of USP6NL mRNA (PMID 23557933)
- [Plant Extracts co-treated with Resveratrol] results in increased expression of USP7 mRNA (PMID 23557933)
- [Plant Extracts co-treated with Resveratrol] results in increased expression of USP8 mRNA (PMID 23557933)
- [Plant Extracts co-treated with Resveratrol] results in increased expression of USP9X mRNA (PMID 23557933)
- [Plant Extracts co-treated with Resveratrol] results in increased expression of USPL1 mRNA (PMID 23557933)
- [Plant Extracts co-treated with Resveratrol] results in decreased expression of UTF1 mRNA (PMID 23557933)
- [Plant Extracts co-treated with Resveratrol] results in increased expression of UTP11 mRNA (PMID 23557933)
- [Plant Extracts co-treated with Resveratrol] results in increased expression of UTP15 mRNA (PMID 23557933)
- [Plant Extracts co-treated with Resveratrol] results in increased expression of UTP18 mRNA (PMID 23557933)
- [Plant Extracts co-treated with Resveratrol] results in increased expression of UTP20 mRNA (PMID 23557933)
- [Plant Extracts co-treated with Resveratrol] results in increased expression of UTP6 mRNA (PMID 23557933)
- [Plant Extracts co-treated with Resveratrol] results in decreased expression of UTS2R mRNA (PMID 23557933)
- [Plant Extracts co-treated with Resveratrol] results in increased expression of UTY mRNA (PMID 23557933)
- [Plant Extracts co-treated with Resveratrol] results in decreased expression of VAMP2 mRNA (PMID 23557933)
- [Plant Extracts co-treated with Resveratrol] results in increased expression of VAMP3 mRNA (PMID 23557933)
- [Plant Extracts co-treated with Resveratrol] results in decreased expression of VASN mRNA (PMID 23557933)
- [Plant Extracts co-treated with Resveratrol] results in decreased expression of VASP mRNA (PMID 23557933)
- [Plant Extracts co-treated with Resveratrol] results in decreased expression of VAT1 mRNA (PMID 23557933)
- [Plant Extracts co-treated with Resveratrol] results in decreased expression of VAX1 mRNA (PMID 23557933)
- [Plant Extracts co-treated with Resveratrol] results in increased expression of VBP1 mRNA (PMID 23557933)
- Plant Extracts inhibits the reaction [Hydrogen Peroxide results in increased expression of VCAM1 mRNA] (PMID 25305479)
- Plant Extracts inhibits the reaction [Hydrogen Peroxide results in increased expression of VCAM1 protein] (PMID 25305479)
- [Plant Extracts co-treated with Resveratrol] results in increased expression of VCP mRNA (PMID 23557933)
- [Plant Extracts co-treated with Resveratrol] results in increased expression of VCPKMT mRNA (PMID 23557933)
- [Plant Extracts co-treated with Resveratrol] results in decreased expression of VCY mRNA (PMID 23557933)
- [Plant Extracts co-treated with Resveratrol] results in increased expression of VDAC3 mRNA (PMID 23557933)
- [Plant Extracts co-treated with Resveratrol] results in increased expression of VEZT mRNA (PMID 23557933)
- [Plant Extracts co-treated with Resveratrol] results in decreased expression of VGLL1 mRNA (PMID 23557933)
- [Plant Extracts co-treated with Resveratrol] results in increased expression of VHL mRNA (PMID 23557933)
- [Plant Extracts co-treated with Resveratrol] results in increased expression of VIRMA mRNA (PMID 23557933)
- [Plant Extracts co-treated with Resveratrol] results in decreased expression of VMO1 mRNA (PMID 23557933)
- [Plant Extracts co-treated with Resveratrol] results in increased expression of VMP1 mRNA (PMID 23557933)
- [Plant Extracts co-treated with Resveratrol] results in decreased expression of VN1R10P mRNA (PMID 23557933)
- [Plant Extracts co-treated with Resveratrol] results in decreased expression of VN1R3 mRNA (PMID 23557933)
- [Plant Extracts co-treated with Resveratrol] results in decreased expression of VPREB1 mRNA (PMID 23557933)
- [Plant Extracts co-treated with Resveratrol] results in increased expression of VPS11 mRNA (PMID 23557933)
- [Plant Extracts co-treated with Resveratrol] results in increased expression of VPS13A mRNA (PMID 23557933)
- [Plant Extracts co-treated with Resveratrol] results in increased expression of VPS13C mRNA (PMID 23557933)
- [Plant Extracts co-treated with Resveratrol] results in increased expression of VPS13D mRNA (PMID 23557933)
- [Plant Extracts co-treated with Resveratrol] results in increased expression of VPS24 mRNA (PMID 23557933)
- [Plant Extracts co-treated with Resveratrol] results in increased expression of VPS26A mRNA (PMID 23557933)
- [Plant Extracts co-treated with Resveratrol] results in increased expression of VPS26C mRNA (PMID 23557933)
- [Plant Extracts co-treated with Resveratrol] results in increased expression of VPS29 mRNA (PMID 23557933)
- [Plant Extracts co-treated with Resveratrol] results in increased expression of VPS33A mRNA (PMID 23557933)
- [Plant Extracts co-treated with Resveratrol] results in increased expression of VPS33B mRNA (PMID 23557933)
- [Plant Extracts co-treated with Resveratrol] results in increased expression of VPS35 mRNA (PMID 23557933)
- [Plant Extracts co-treated with Resveratrol] results in increased expression of VPS35L mRNA (PMID 23557933)
- [Plant Extracts co-treated with Resveratrol] results in increased expression of VPS36 mRNA (PMID 23557933)
- [Plant Extracts co-treated with Resveratrol] results in decreased expression of VPS37C mRNA (PMID 23557933)
- [Plant Extracts co-treated with Resveratrol] results in decreased expression of VPS37D mRNA (PMID 23557933)
- [Plant Extracts co-treated with Resveratrol] results in increased expression of VPS50 mRNA (PMID 23557933)
- [Plant Extracts co-treated with Resveratrol] results in increased expression of VPS54 mRNA (PMID 23557933)
- [Plant Extracts co-treated with Resveratrol] results in increased expression of VPS8 mRNA (PMID 23557933)
- [Plant Extracts co-treated with Resveratrol] results in increased expression of VRK3 mRNA (PMID 23557933)
- [Plant Extracts co-treated with Resveratrol] results in decreased expression of VSX1 mRNA (PMID 23557933)
- [Plant Extracts co-treated with Resveratrol] results in increased expression of VTI1A mRNA (PMID 23557933)
- [Plant Extracts co-treated with Resveratrol] results in increased expression of VTI1B mRNA (PMID 23557933)
- [Plant Extracts co-treated with Resveratrol] results in decreased expression of VWA1 mRNA (PMID 23557933)
- [Plant Extracts co-treated with Resveratrol] results in decreased expression of VWA5B2 mRNA (PMID 23557933)
- [Plant Extracts co-treated with Resveratrol] results in decreased expression of VWA7 mRNA (PMID 23557933)
- [Plant Extracts co-treated with Resveratrol] results in decreased expression of VWC2 mRNA (PMID 23557933)
- [Plant Extracts co-treated with Resveratrol] results in decreased expression of VWCE mRNA (PMID 23557933)
- [Plant Extracts co-treated with Resveratrol] results in decreased expression of WAS mRNA (PMID 23557933)
- [Plant Extracts co-treated with Resveratrol] results in increased expression of WASHC4 mRNA (PMID 23557933)
- [Plant Extracts co-treated with Resveratrol] results in increased expression of WASHC5 mRNA (PMID 23557933)
- [Plant Extracts co-treated with Resveratrol] results in decreased expression of WBP1 mRNA (PMID 23557933)
